POLR1A
Organism: Homo sapiens
Identifier: O95602
Protein name: DNA-directed RNA polymerase I subunit RPA1

Regulation collected from pathway and interaction resources:
1. ATM (Serine-protein kinase ATM) acts on POLR1A [SPIKE; PMID 17525332]
2. AR (Androgen receptor) regulates transcription of POLR1A [HTRIdb; PMID 20610535]
3. FOXP3 (Forkhead box protein P3) regulates transcription of POLR1A [HTRIdb; PMID 20554955]
4. Binding partners, no direction known: NFKBIB [CancerCellMap, HPRD, NetPath, SPIKE, Wang; PMID 14743216, 17145710]; NOLC1 [BioGRID, HPRD, SPIKE; PMID 10567578]; POLR1B [HINT, IntAct, SPIKE; PMID 16514417, 26496610, 34671025, 34887565, 35271311, 36271492, 17145710]; POLR1E [HINT, HPRD, Lit-BM-17; PMID 15226435, 34887565, 35271311, 19214185, 26496610]; POLR1G [HINT, Lit-BM-17; PMID 15226435, 26496610, 19214185]; RRN3 [HINT, HPRD; PMID 19214185, 26496610, 33961781, 34887565, 11250903]

Intercellular roles and location: intracellular, transmembrane
NetPath pathways: Tumor necrosis factor (TNF) alpha